Data on one enzyme class from the literature (BRENDA)
Reaction: 3-Hydroxy-2-methylpyridine-4,5-dicarboxylate = 3-Hydroxy-2-methylpyridine-5-carboxylate + CO2

Natural substrates and products:
- 3-Hydroxy-2-methylpyridine-4,5-dicarboxylate -> ? (inducible enzyme. Essential reaction in the degradative utilization of vitamin B6 as an energy and carbon source); Pseudomonas sp. [Snell 1964]

Substrates and products:
- 3-Hydroxy-2-methylpyridine-4,5-dicarboxylate -> 3-Hydroxy-2-methylpyridine-5-carboxylate + CO2; Pseudomonas sp., Mesorhizobium loti, Mesorhizobium loti MAFF303099 [Snell 1964, Mukherjee 2007]

Metals and ions:
- Mn2+ (required); Pseudomonas sp. [Snell 1964]

Activators (+):
- Reducing agent (e.g. cyanide or SH-reagents, required); Pseudomonas sp. [Snell 1964]

KM:
- 0.036 mM for 3-hydroxy-2-methylpyridine-4,5-dicarboxylate; Pseudomonas sp. [Snell 1964]
- 0.366 mM for 3-hydroxy-2-methylpyridine-4,5-dicarboxylate (in 100 mM Tris-HCl at pH 8.0 containing 100 mM NaCl and 2 mM dithiothreitol); Mesorhizobium loti [Mukherjee 2007]

kcat:
- 0.6 s-1 for 3-hydroxy-2-methylpyridine-4,5-dicarboxylate (in 100 mM Tris-HCl at pH 8.0 containing 100 mM NaCl and 2 mM dithiothreitol); Mesorhizobium loti [Mukherjee 2007]

Source tissue:
- culture condition:pyridoxine-grown cell (as principal source of carbon and nitrogen); Pseudomonas sp. [Snell 1964]

Subunits:
- tetramer (x-ray crystallography); Mesorhizobium loti [Mukherjee 2007]

Molecular weight:
- 26000 Da (SDS-PAGE); Mesorhizobium loti [Mukherjee 2007]

pH optimum:
- 7.8; Pseudomonas sp. [Snell 1964]

pH range:
- 6.5-8.9 (pH 6.5: about 40% of maximal activity, pH 8.9: about 60% of maximal activity); Pseudomonas sp. [Snell 1964]

Crystal structure:
- hanging drop vapour diffusion method, optimized crystallization conditions consist of 6-9% polyethylene glycol 8000 and 100 mM Tris buffer with a pH ranging from 7.0 to 7.5; Mesorhizobium loti [Mukherjee 2007]

Cloning:
- expressed in Escherichia coli strain BL21(DE3); Mesorhizobium loti [Mukherjee 2007]

Purification:
- Ni-NTA affinity chromatography; Mesorhizobium loti [Mukherjee 2007]

Enzyme: EC 4.1.1.51: 3-hydroxy-2-methylpyridine-4,5-dicarboxylate 4-decarboxylase.
Class: Lyases > Carbon-carbon lyases > Carboxy-lyases
Synonyms: 3-hydroxy-2-methylpyridine-4,5-dicarboxylate decarboxylase, Decarboxylase, 3-hydroxy-2-methylpyridine-4,5-dicarboxylate 4-, HMPDdc
KEGG pathways: Microbial metabolism in diverse environments; Vitamin B6 metabolism
MetaCyc pathways: vitamin B6 degradation I
Protein:
- Pseudomonas sp., Mesorhizobium loti, Mesorhizobium loti MAFF303099 [Snell 1964, Mukherjee 2007]
Names used:
- 3-hydroxy-2-methylpyridine-4,5-dicarboxylate decarboxylase; Mesorhizobium loti [Mukherjee 2007]
- HMPDdc (the enzyme is involved in the catabolism of pyridoxal 5'-phosphate); Mesorhizobium loti [Mukherjee 2007]

References:
[Snell 1964] Snell, E.E.; Smucker, A.A.; Ringelmann, E.; Lynen, F. Die bakterielle Oxydation des Vitamin B6. Die enzymatische Decarboxylierung von 2-Methyl-3-hydroxy-pyridin-4,5-dicarbonsaeure (1964), Biochem. Z., 341, 109-119.
[Mukherjee 2007] Mukherjee, T.; McCulloch, K.M.; Ealick, S.E.; Begley, T.P. Gene identification and structural characterization of the pyridoxal 5-phosphate degradative protein 3-hydroxy-2-methylpyridine-4,5-dicarboxylate decarboxylase from Mesorhizobium loti MAFF303099 (2007), Biochemistry, 46, 13606-13615.